1-(11Z-eicosenoyl)-2-(9Z,12Z-octadecadienoyl)-sn-glycero-3-phosphoethanolamine (cpd25221) in ModelSEED biochemistry

formula C43H80NO8P, charge 0, mass 769.0; SMILES CCCCC/C=C\C/C=C\CCCCCCCC(=O)O[C@H](COC(=O)CCCCCCCCC/C=C\CCCCCCCC)COP(=O)([O-])OCC[NH3+]; InChIKey MHGHFPQRNCAGQZ-IHDWCTMISA-N

Synonyms: 1-(11Z-icosenoyl)-2-(9Z,12Z-octadecadienoyl)-sn-glycero-3-phosphoethanolamine; 1-20:1-2-18:2-phosphatidylethanolamine; 20:1-18:2-PE; phosphatidylethanolamine (1-20:1-2-18:2)

MetaCyc CPD-8384

Formed in:
- H2O [inside] + ATP [inside] + 1-(11Z-eicosenoyl)-2-(9Z,12Z-octadecadienoyl)-sn-glycero-3-phosphoethanolamine [inside] => ADP [inside] + Phosphate [inside] + H+ [inside] + 1-(11Z-eicosenoyl)-2-(9Z,12Z-octadecadienoyl)-sn-glycero-3-phosphoethanolamine [outside] (rxn18312, EC 3.6.3.1)
- H+ + 1-(11Z-eicosenoyl)-2-(9Z,12Z-octadecadienoyl)-sn-glycero-3-phosphoserine => CO2 + 1-(11Z-eicosenoyl)-2-(9Z,12Z-octadecadienoyl)-sn-glycero-3-phosphoethanolamine (rxn36970, EC 4.1.1.65)
Consumed in:
- L-Serine + 1-(11Z-eicosenoyl)-2-(9Z,12Z-octadecadienoyl)-sn-glycero-3-phosphoethanolamine <=> Aminoethanol + 1-(11Z-eicosenoyl)-2-(9Z,12Z-octadecadienoyl)-sn-glycero-3-phosphoserine (rxn23687, EC 2.7.8.29)